Reactions and enzymes of one metabolic pathway
- thiosulfate dehydrogenase (EC 1.8.2.2): oxidized c-type cytochrome + thiosulfate = tetrathionate + reduced c-type cytochrome + H+
   note: natural substrates, generic, protein
   ids: MetaCyc THIOSULFATE-DEHYDROGENASE-RXN
Gene names in square brackets are Swiss-Prot proteins with that EC number.

Pathway: thiosulfate oxidation I (to tetrathionate) (MetaCyc pathway; reactions matched in BKMS-react)